Complex: SARS-CoV-2 3'-5' exoribonuclease proof-reading complex
Organism: Severe acute respiratory syndrome coronavirus 2
Complex Portal accession: CPX-5692
Also called: SARS-CoV-2 NSP14/NSP10 complex

The SARS-CoV-2 coronavirus 3'-5' exoribonuclease complex which strictly targets double-stranded RNA and can selectively remove a mismatched ribonucleotide at the 3'-end of a dsRNA substrate. Formation of the NSP10-NSP14 complex strongly enhances the exonuclease activity of the bifunctional NSP14 and enhances the fidelity of RNA synthesis by correcting nucleotide incorporation errors made by the RNA-dependent RNA polymerase. May bind to, and act with the nsp7/nsp8/nsp12 polymerase complex (CPX-5742). Proof-reading exonuclease activity may explain why coronaviruses have the largest RNA genomes known to date. Complex formation does not appear to effect the C-terminal N7-methyltransferase activity of NSP14 involved in RNA cap modification.

Properties: NSP10 forms a homododecamer in isolation. A flexible N-terminal domain of NSP14 forms the NSP10 docking site and induces conformational changes in the NSP14 that modulate the distance between the catalytic residues.

Gene Ontology: 3'-5'-exoribonuclease activity (GO:0000175); double-stranded RNA binding (GO:0003725); viral RNA genome replication (GO:0039694); exoribonuclease complex (GO:1905354)

Components:
- rep processed chain (Replicase polyprotein 1ab, UniProt P0DTD1-PRO_0000449628)
- rep processed chain (Replicase polyprotein 1ab, UniProt P0DTD1-PRO_0000449631)

Disease: Severe acute respiratory syndrome (SARS) [EFO:0000694]: A viral respiratory infection caused by the SARS coronavirus. It is transmitted through close person-to-person contact. It is manifested with high fever, headache, dry cough and myalgias. It may progress to pneumonia and cause death.
EC: 3.1.13
Reactome: R-COV-9694688
PDB structures: 7diy, 7mc6, 7mc5, 7n0c, 7n0d, 7n0b
EMDB maps: EMD-24103, EMD-24104, EMD-24102
Evidence: physical interaction evidence used in manual assertion (ECO:0000353); intact:EBI-26971334
References: PMID 31440227, PMID 29279395, PMID 32015508, PMID 31987001, PMID 33821277